Pathway figure: Hypothetic scheme
Paper: Bradykinin B2 Receptor Signaling Increases Glucose Uptake and Oxidation: Evidence and Open Questions. Marcos Fernandes Gregnani, et al. Front Pharmacol. 2020;11:1162. PMC7417865, F2

Caption: Hypothetic scheme. (A) Insulin signaling. Insulin-mediated glucose uptake in adipose tissue and skeletal muscle, which is triggered by IRS-1 phosphorylation, followed by activation of PI3k and AKT, leading to GLUT-4 translocation to membrane. (B) Kinin signaling via B2R. Signaling starts with Plc activation, followed by calcium release from intracellular storage, CAMK activation, eNOS phosphorylation and NO synthesis, leading to AMPK and PKG activation, and subsequently to increased GLUT4 translocation. (C) Kallikrein-Kinin System in glucose uptake. B1R is up-regulated in metabolic disturbances, as well as CPM enzyme, converting B2R agonists (BK or KD) into B1R agonists (DABK or DAKD). B1R pathway starts with the activation of G-alpha-i and beta-gamma subunit, leading to the activation of the following kinases: Src, Ras, Raf, MEK, and ERK.ERK activate iNOS leading to exacerbated NO production. Increased NO impairs glucose uptake, blocking eNOS and AKT activity.
